Alkyl cinnamate (cpd03798) in ModelSEED biochemistry

formula C9H7O2R, charge 0, mass 148.0; SMILES *OC(=O)/C=C/c1ccccc1

KEGG C06357; MetaCyc ALKYL-CINNAMATE

Formed in:
- trans-Cinnamoyl beta-D-glucoside + ROH <=> D-Glucose + Alkyl cinnamate (rxn06685, EC 2.3.1.152)
- Alcohol + trans-Cinnamoyl beta-D-glucoside <=> D-Glucose + Alkyl cinnamate (rxn11604, EC 2.3.1.152)
- Alcohol + trans-Cinnamoyl beta-D-glucoside <=> beta-D-Glucose + Alkyl cinnamate (rxn15464, EC 2.3.1.152)
- Alcohol + trans-Cinnamoyl beta-D-glucoside <=> Alkyl cinnamate + alpha-D-Glucose (rxn15465, EC 2.3.1.152)
- trans-Cinnamoyl beta-D-glucoside + Alcohols <=> beta-D-Glucose + Alkyl cinnamate (rxn17461, EC 2.3.1.152)
- trans-Cinnamoyl beta-D-glucoside + Alcohols <=> D-Glucose + Alkyl cinnamate (rxn46044, EC 2.3.1.152)